EC 2.3.2.2: gamma-glutamyltransferase (BRENDA) (part 2 of 15)
Reaction: a (5-L-glutamyl)-peptide + an amino acid = a peptide + a 5-L-glutamyl amino acid
Substrates and products in Homo sapiens: 5-L-glutamyl-4-nitroanilide + L-serine -> 4-nitroaniline + 5-L-glutamyl-L-serine [Tate 1977]; 5-L-glutamyl-4-nitroanilide + glycyl-L-proline -> 4-nitroaniline + 5-L-glutamyl-glycyl-L-proline [Indirani 1977]; 5-L-glutamyl-4-nitroanilide + L-leucyl-L-alanine -> 4-nitroaniline + 5-L-glutamyl-L-leucyl-L-alanine [Indirani 1977]; (5-L-glutamyl)-peptide + acceptor + H+ -> peptide + 5-L-glutamyl amino acid (concurrent reaction: hydrolase reaction with H2O as acceptor) [Minato 1979]; (5-L-glutamyl)-peptide + acceptor + H+ -> peptide + 5-L-glutamyl amino acid (concurrent reaction: autotranspeptidation with another donor molecule as acceptor) [Minato 1979]; 5-L-glutamyl-4-nitroanilide + H2O -> 4-nitroaniline + L-glutamate (hydrolase reaction) [Ikeda 1996]; glutathione + Gly-Gly -> L-cysteinylglycine + 5-L-glutamyl-Gly-Gly [Iciek 2007]; development of a methods for the indirect evaluation of donor substrate affinity and stereospecificity [Keillor 2005]; 7-(N-gamma-glutamylamino)-4-methylcoumarin + H2O -> 7-amino-4-methylcoumarin + ? [Han 2007]; 5-L-glutamyl-4-nitroanilide + glycyl-glycine -> 4-nitroaniline + 5-L-glutamyl-glycyl-glycine [Giommarelli 2008]; 5-L-glutamyl-4-nitroanilide + Gly-Gly -> 4-nitroaniline + 5-L-glutamyl-Gly-Gly [King 2009]; 5-L-glutamyl-4-nitroanilide + glycylglycine -> 5-L-glutamyl-glycylglycine + 4-nitroaniline (substrate for isoform GGT1) [Wickham 2011]; 5-L-glutamyl-L-leucine + glycylglycine -> L-Leu + 5-L-glutamyl-glycylglycine [Wickham 2011]; glutathione sulfonic acid + glycylglycine -> ? [Wickham 2011]; glutathionesulfonic acid + glycylglycine -> ? [Wickham 2011]; GSH + glycylglycine -> L-Cys-Gly + 5-L-glutamyl-glycylglycine [Wickham 2011]; GSSG + glycylglycine -> L-Cys-Gly + 5-L-glutamyl-glycylglycine [Wickham 2011]; leukotriene C4 + glycylglycine -> leukotriene D4 + 5-L-glutamyl-glycylglycine [Wickham 2011]; isoform GGT5 does not cleave 5-L-glutamyl-4-nitroanilide and gamma-glutamyl leucine [Wickham 2011]; S-(4-nitro-benzyl)glutathione + glycylglycine -> ? [Wickham 2011]; S-methylglutathione + glycylglycine -> ? [Wickham 2011]; 5-L-glutamyl-4-nitroanilide + glycylglycine -> 5-L-glutamyl-glycylglycine + 4-nitroaniline [West 2011]; 5-L-glutamyl-(3-carboxyl)-4-nitroanilide + glycylglycine -> 3-carboxyl-4-nitroaniline + 5-L-glutamyl-glycylglycine [Balakrishna 2014a]; 5-L-glutamyl-4-nitroanilide + glycylglycine -> 4-nitroaniline + 5-L-glutamyl-glycylglycine [Balakrishna 2014a, Hanigan 2015]; 4,4'-diphenylmethane diisocyanate linked (Cys-Gly)-GSH + glycylglycine -> 4,4'-diphenylmethane diisocyanate linked (Cys-Gly)-(Cys-Gly) + L-Glu-Gly-Gly [Wisnewski 2016]
Substrates and products in Homo sapiens: 4,4'-diphenylmethane diisocyanate linked GSH-GSH + glycylglycine -> 4,4'-diphenylmethane diisocyanate linked (Cys-Gly)-GSH + L-Glu-Gly-Gly [Wisnewski 2016]; D-gamma-glutamyl-S-([4-[(4-aminophenyl)methyl]phenyl]carbamoyl)-L-cysteinylglycine + glycylglycine -> S-([4-[(4-aminophenyl)methyl]phenyl]carbamoyl)-L-cysteinylglycine + L-Glu-Gly-Gly [Wisnewski 2016]; gamma-glutamyl-S-[(6-[[([(2R)-2-amino-3-[(carboxymethyl)amino]-3-oxopropyl]sulfanyl)carbonyl]amino]hexyl)carbamoyl]cysteinylglycine + glycylglycine -> (5R,20S)-5,20-diamino-4,8,17,21-tetraoxo-7,18-dithia-3,9,16,22-tetraazatetracosane-1,24-dioic acid + L-Glu-Gly-Gly [Wisnewski 2016]; hexane-1,6-diyldicarbamic acid linked GSH-GSH + glycylglycine -> gamma-glutamyl-S-[(6-[[([(2R)-2-amino-3-[(carboxymethyl)amino]-3-oxopropyl]sulfanyl)carbonyl]amino]hexyl)carbamoyl]cysteinylglycine + L-Glu-Gly-Gly [Wisnewski 2016]; L-gamma-glutamyl-S-[(6-aminohexyl)carbamoyl]-D-cysteinylglycine + glycylglycine -> [[(2R)-2-amino-3-[[(6-aminohexyl)carbamoyl]sulfanyl]propanoyl]amino]acetic acid + L-Glu-Gly-Gly [Wisnewski 2016]; L-gamma-glutamyl-4-nitroanilide + glycine methylester -> 4-nitroaniline + 5-L-glutamyl-glycyl methylester (very low activity) [Kamiyama 2016]; L-gamma-glutamyl-4-nitroanilide + glycylglycine -> 4-nitroaniline + 5-L-glutamyl-glycylglycine [Kamiyama 2016, Milito 2019]; L-gamma-glutamyl-4-nitroanilide + glycylglycine methylester -> 4-nitroaniline + 5-L-glutamyl-glycylglycine methylester (low activity) [Kamiyama 2016]; GGT not only catalyzes the transfer of gamma-glutamyl group of gamma-Glu-PNA to acceptors, but also hydrolyzes the gamma-glutamyl bond of gamma-Glu-PNA to give glutamate and 4-nitroaniline (EC 3.4.19.13) [Kamiyama 2016]; a (5-L-glutamyl)-peptide + an amino acid -> a peptide + a 5-L-glutamyl amino acid [Milito 2019]
Metals and ions in Homo sapiens: Ca2+ (no effect) [Miller 1976, Indirani 1977]; K+ (no effect) [Miller 1976, Indirani 1977]; Li+ (no effect) [Miller 1976, Indirani 1977]; Mg2+ (no effect) [Miller 1976, Indirani 1977]; no activation by Zn2+ and Mn2+ [Miller 1976, Indirani 1977]; Na+ (no effect) [Miller 1976, Indirani 1977]
Activators (+) in Homo sapiens: effect of amino acids on activity [Miller 1976, Indirani 1977]; Maleate (stimulates hydrolase reaction 3fold, inhibits transpeptidase reaction, with L-Glu as substrate) [Tate 1977]
Inhibitors (-) in Homo sapiens: Cu2+ [Arai 1990]; Zn2+ [Arai 1990]; Acetazolamide Maleate [Rambabu 1982]; iodoacetamide (inhibition of transpeptidase reaction is more efficient than that of autotranspeptidase reaction) [Rambabu 1982]; 5-(L-gamma-glutamylamino)-2-nitrobenzoic acid (enzyme from human tissues, not serum) [Shaw 1983a, Shaw 1983b]; glycine [Shaw 1983a, Wahlefeld 1983]; glycylglycine [Shaw 1983a]; 5-(L-alpha-glutamylamino)-2-nitrobenzoic acid (weak) [Shaw 1983b]; Tris(hydroxymethyl)aminomethane [Shaw 1983b]; 5-Iodoacetamidofluorescein (inactivation, active site modification) [Takahashi 1981]; 6-diazo-5-oxo-L-norleucine (complete inactivation, accelerated by maleate, prevented by S-methylglutathione; i.e. DON, strong, irreversible modification of glutamyl-binding site of light subunit; maleate accelerates inactivation; S-methylglutathione) [Takahashi 1981]; L-azaserine [Takahashi 1981, Balakrishna 2014a]; Co2+ (weak) [Miller 1976]; glutathione [Miller 1976]; iodoacetate (weak) [Miller 1976]; Maleate [Miller 1976]; inhibition by diverse amino acids, overview [Miller 1976, Indirani 1977]; N-ethylmaleimide [Miller 1976]; NH4+ (weak) [Miller 1976]; p-hydroxymercuribenzoate (weak) [Miller 1976]; 6-diazo-5-oxo-L-norleucine (5-glutamyl-donor, protect transpeptidase and hydrolase activity, not 5-carbon derivative; i.e. DON, strong, irreversible modification of glutamyl-binding site of light subunit) [Tate 1977]; L-azaserine (irreversible inactivation; not 5-carbon derivative; transpeptidase and hydrolase reaction, glutamyl-donor protects) [Tate 1977]; 5-L-glutamyl-2-(2-carboxyphenyl)hydrazine (methionine protects in vivo; transpeptidation, competitive to the glutamyl-donor, kinetics) [Minato 1979]; brefeldin A (inhibition of recombinant mutant enzyme secretion into cell culture medium from Sf21 cells, accumulation in the cells) [Ikeda 1995]; Urea (complete inactivation of wild-type and mutant at 6 M, low activity at 4 M) [Ikeda 1995]; Bromocresol green (0.01 mM, 31% inhibition, noncompetitive) [Sener 2005]; L-Ser (in presence of borate, competitive) [Sener 2005]; acivicin [Iciek 2007, Kamiyama 2016]; 2-amino 4-[4-chlorophenyl(methyl)phosphono]butanoic acid (second-order rate constant for enzyme inactivation is 5.0/per mol * s) [Han 2007]; 2-amino 4-[methyl(phenyl)phosphono]butanoic acid (second-order rate constant for enzyme inactivation is 0.4/per mol * s) [Han 2007]; 2-amino-4-[(4-methoxyphenyl)(methyl)phosphono]-butanoic acid (second-order rate constant for enzyme inactivation is 0.16/per mol * s) [Han 2007]
Inhibitors (-) in Homo sapiens: 2-amino-4-[1-[N-(carboxymethyl)carbamoyl]propyl(phenyl)phosphono]butanoic acid (second-order rate constant for enzyme inactivation is 75/per mol * s) [Han 2007]; 2-amino-4-[4-cyanophenyl(methyl)phosphono]butanoic acid (second-order rate constant for enzyme inactivation is 46/per mol * s) [Han 2007]; 2-amino-4-[methyl(4-methylphenyl)phosphono]butanoic acid (second-order rate constant for enzyme inactivation is 0.24/per mol * s) [Han 2007]; 2-amino-4-[methyl(4-methylumbelliferyl)phosphono]butanoic acid (second-order rate constant for enzyme inactivation is 2400/per mol * s) [Han 2007]; 2-amino-4-[methyl(4-nitrophenyl)phosphono]butanoic acid (second-order rate constant for enzyme inactivation is 130/per mol * s) [Han 2007]; 2-amino-4-[methyl(4-trifluoromethylphenyl)phosphono]butanoic acid (second-order rate constant for enzyme inactivation is 12/per mol * s) [Han 2007]; 2-amino-4-[[3-(carboxymethyl)phenyl](methyl)phosphono]butanoic acid (second-order rate constant for enzyme inactivation is 51/per mol * s) [Han 2007]; 2-amino-4-[[4-(carboxymethyl)phenyl](methyl)phosphono]butanoic acid (second-order rate constant for enzyme inactivation is 0.33/per mol * s) [Han 2007]; 1,2,3,4-tetrahydroisoquinoline (the inhibitors can enhance cytostatic action of doxorubicin and cisplatin, which may permit clinicians to decrease their doses thereby alleviating side effects) [Kwiecien 2007]; acivicin (the inhibitors can enhance cytostatic action of doxorubicin and cisplatin, which may permit clinicians to decrease their doses thereby alleviating side effects) [Kwiecien 2007]; 4-chloro-N-[5-(4-chlorobenzyl)-1,3,4-thiadiazol-2-yl]benzenesulfonamide [King 2009]; N-(5-benzyl-1,3,4-thiadiazol-2-yl)-4-chlorobenzenesulfonamide [King 2009]; N-[5-(4-chlorobenzyl)-1,3,4-thiadiazol-2-yl]-4-nitrobenzenesulfonamide [King 2009]; N-[5-(4-chlorobenzyl)-1,3,4-thiadiazol-2-yl]benzenesulfonamide [King 2009]; N-[5-(4-methoxybenzyl)-1,3,4-thiadiazol-2-yl]benzenesulfonamide (i.e. OU749. Competitive towards glycyclglycine, 150fold less toxic towards dividing cells than inhibitor acivicin. Inhibitory both to enzyme from 786-O cells and to human enzyme expressed in mouse fibroblast) [King 2009]; serine-borate (competitive inhibitor which is 8fold more potent in inhibiting isoform GGT1 than in inhibiting isoform GGT5; competitive inhibitor which is 8fold more potent in inhibiting isoform GGT1 than in inhibiting isoform GGT5) [Wickham 2011]; 6-diazo-5-oxo-L-norleucine [Balakrishna 2014a]
Inhibitors (-) in Homo sapiens: acivicin (i.e. L-(alphaS,5S)-alpha-amino-3-chloro-4,5-dihydro-5-isoxazoleacetic acid) [Balakrishna 2014a]; L-methionine sulphoxide [Balakrishna 2014a]; N-(5-(4-methoxybenzyl)-1,3,4-thiadiazol-2-yl)benzenesulfonamide [Balakrishna 2014a]; (2RS,RPSP)-2-amino-4-(diphenoxyphosphoryl)butanoic acid [Kamiyama 2016]; (2RS,RPSP)-2-amino-4-[(3-carboxyphenoxy)(methoxy)phosphoryl]butanoic acid [Kamiyama 2016]; (2RS,RPSP)-2-amino-4-[(4-carboxyphenoxy)(methoxy)phosphoryl]butanoic acid [Kamiyama 2016]; (2RS,RPSP)-2-amino-4-[bis[(3-carboxymethy)lphenoxy]phosphoryl]butanoic acid [Kamiyama 2016]; (2RS,RPSP)-2-amino-4-[[3-(2-carboxyethyl)phenoxy](methoxy)phosphoryl]butanoic acid [Kamiyama 2016]; (2RS,RPSP)-2-amino-4-[[3-(carbamoylmethyl)phenoxy](methoxy)phosphoryl]butanoic acid [Kamiyama 2016]; (2RS,RPSP)-2-amino-4-[[3-(ethoxycarbonylmethyl)phenoxy](methoxy)phosphoryl]butanoic acid [Kamiyama 2016]; (2RS,RPSP)-2-amino-4-[[3-nitrophenoxy](methoxy)phosphoryl]butanoic acid [Kamiyama 2016]; 2-amino-4-([3-(carboxymethyl)phenoxy](methoyl)phosphoryl)butanoic acid (i.e. GGsTop. GGsTop shows no cytotoxicity toward human fibroblasts and hepatic stellate cells up to 1 mM. GGsTop serves as a non-toxic, selective and highly potent irreversible GGT inhibitor that can be used for various in vivo as well as in vitro biochemical studies. Lys562 of human GGT is the key residue for the recognition of the negatively charged GGsTop. The active site Lys562 of human GGT enhances the inhibitory activity of GGsTop by 128fold. GGsTop does not induce cytotoxicity for mammalian cells at up to 1 mM) [Kamiyama 2016]; evaluation of a phosphonate-based irreversible inhibitor, 2-amino-4-([3-(carboxymethyl)phenoxy](methoyl)phosphoryl)butanoic acid (GGsTop) and its analogues as a mechanism-based inhibitor of human GGT. GGsTop is a stable compound, but inactivates the human enzyme significantly faster than the other phosphonates, and importantly does not inhibit a glutamine amidotransferase. Structure-activity relationships, overview [Kamiyama 2016]; 2-amino-4-([3-(carboxymethyl)phenoxy](methoyl)phosphoryl)butanoic acid (i.e. GGsTop, a potent and selective, nontoxic, and irreversible inhibitor of human gamma-glutamyl transpeptidase. GGsTop consists of four stereoisomers due to the presence of two stereogenic centers, i.e. the alpha-carbon atom of the glutamate mimic (L/D) and the phosphorus atom (RP/SP), stereoselective synthesis of the 4 isomers. With respect to the configuration of the alpha-carbon atom of the glutamate mimic, the L-isomer is about 8fold more potent than the D-isomer. In contrast, the configuration of the phosphorus atom is critical for GGT inhibitory activity. Based on a molecular modeling approach, the absolute configuration of the phosphorus atom of the active GGsTop isomers is postulated to be SP. The SP-isomers inhibits human GGT, while the RP-isomers are inactive even at concentrations of 0.1 mM) [Watanabe 2017]
Inhibitors (-) in Homo sapiens: synthesis and evaluation of the inhibitory activity of the four stereoisomers of inhibitor GGsTop, binding structures of RP-isomer of L-GGsTop and of the SP-isomer of L-GGsTop to GGT active site, modeling, overview [Watanabe 2017]; (2S)-2-amino-2-[(5S)-3-chloro-4,5-dihydro-1,2-oxazol-5-yl]acetic acid i.e. acivicin [Milito 2019]; 5-thiohistidine mechanism of 5-thio driven inhibition of GGT, overview [Milito 2019]; 6-diazo-5-oxo-L-norleucine i.e. DON, irreversible inhibition [Milito 2019]; ergothioneine a natural trimethyl-2-thiohistidine, reversible inhibition mechanism [Milito 2019]; identification of ovothiols, 5(NPi)-methyl-thiohistidines of marine origin, as non-competitive-like inhibitors of GGT that are more potent than the GGT inhibitor, 6-diazo-5-oxo-L-norleucine (DON), and are not toxic for human embryonic cells. Interactions of 5-thiohistidines with enzyme GGT by molecular docking analysis and comparison with ergothioneine (a natural trimethyl-2-thiohistidine), physiological substrate glutathione, and DON inhibitor, overview. No inhibition by DTT [Milito 2019]; O-diazoacetyl-L-serine i.e. azaserine [Milito 2019]; ovothiol A noncompetitive inhibition, reversible inhibition mechanism [Milito 2019]
Ki in Homo sapiens: 2.3 mM for glycine [Wahlefeld 1983]; 5-L-glutamyl-2-(2-carboxyphenyl)hydrazine: Ki values in different tissues, overview [Minato 1979]; 0.0102 mM for 5-L-glutamyl-2-(2-carboxyphenyl)hydrazine (membrane-bound liver enzyme) [Minato 1979]; 0.0136 mM for 5-L-glutamyl-2-(2-carboxyphenyl)hydrazine (soluble liver enzyme) [Minato 1979]; 0.0183 mM for 5-L-glutamyl-2-(2-carboxyphenyl)hydrazine (kidney enzyme) [Minato 1979]; 0.0287 mM for 4-chloro-N-[5-(4-chlorobenzyl)-1,3,4-thiadiazol-2-yl]benzenesulfonamide [King 2009]; 0.0433 mM for N-[5-(4-chlorobenzyl)-1,3,4-thiadiazol-2-yl]benzenesulfonamide [King 2009]; 0.0738 mM for N-[5-(4-methoxybenzyl)-1,3,4-thiadiazol-2-yl]benzenesulfonamide [King 2009]; 0.0743 mM for N-[5-(4-chlorobenzyl)-1,3,4-thiadiazol-2-yl]-4-nitrobenzenesulfonamide [King 2009]; 0.0759 mM for N-(5-benzyl-1,3,4-thiadiazol-2-yl)-4-chlorobenzenesulfonamide [King 2009]; 4.2 mM for serine-borate (isoform GGT5, in 100 mM Na2HPO4, 3.2 mM KCl, 1.8 mM KH2PO4, and 27.5 mM NaCl, pH 7.4, at 37°C) [Wickham 2011]; 41.6 mM for serine-borate (isoform GGT1, in 100 mM Na2HPO4, 3.2 mM KCl, 1.8 mM KH2PO4, and 27.5 mM NaCl, pH 7.4, at 37°C) [Wickham 2011]; inhibition kinetics, overview [Kamiyama 2016, Watanabe 2017]
KM in Homo sapiens: 1.09 mM for 5-L-glutamyl 3-carboxy-4-nitroanilide [Yoshida 1990]; enzyme from seminal plasma, kidney, prostate, and testis [Arai 1990]; 0.65 mM for 5-L-glutamyl 3-carboxy-4-nitroanilide [Shaw 1983b]; 3.61 mM for D-Glu-3-carboxy-4-nitroanilide [Shaw 1983b]; 1 mM for L-Glu-4-nitroanilide [Takahashi 1981]; 0.8 mM for L-Glu-4-nitroanilide [Miller 1976]; 0.81 mM for L-Glu-4-nitroanilide [Huseby 1977]; 12.4 mM for glycylglycine [Huseby 1977]; 1.5 mM for L-Glu-4-nitroanilide (bile enzyme) [Indirani 1977]; 1.5 mM for L-Glu-4-nitroanilide (recombinant wild-type) [Ikeda 1995]; 2.1 mM for L-Glu-4-nitroanilide (recombinant mutant enzyme) [Ikeda 1995]; 2.9-2.96 mM for glycylglycine (recombinant wild-type enzyme) [Ikeda 1995]; 3.4 mM for glycylglycine (recombinant mutant enzyme) [Ikeda 1995]; kinetic study [Ikeda 1996]; 0.008 mM for L-Glu-4-nitroanilide (hydrolase reaction) [Ikeda 1996]; 1.4 mM for L-Glu-4-nitroanilide (recombinant wild-type, transpeptidation) [Ikeda 1996]; 1.8 mM for 5-L-glutamyl-4-nitroanilide [Sener 2005]; 16.9 mM for glycylglycine [Sener 2005]; 0.0126 mM for 7-(N-gamma-glutamylamino)-4-methylcoumarin (25°C, pH 5.5) [Han 2007]; 0.008 mM for GSSG (isoform GGT1, in 100 mM Na2HPO4, 3.2 mM KCl, 1.8 mM KH2PO4, and 27.5 mM NaCl, pH 7.4, at 37°C) [Wickham 2011]; 0.0099 mM for S-Methylglutathione (isoform GGT1, in 100 mM Na2HPO4, 3.2 mM KCl, 1.8 mM KH2PO4, and 27.5 mM NaCl, pH 7.4, at 37°C) [Wickham 2011]; 0.0102 mM for leukotriene C4 (isoform GGT5, in 100 mM Na2HPO4, 3.2 mM KCl, 1.8 mM KH2PO4, and 27.5 mM NaCl, pH 7.4, at 37°C) [Wickham 2011]; 0.0105 mM for GSH (isoform GGT5, in 100 mM Na2HPO4, 3.2 mM KCl, 1.8 mM KH2PO4, and 27.5 mM NaCl, pH 7.4, at 37°C) [Wickham 2011]; 0.0106 mM for GSH (isoform GGT1, in 100 mM Na2HPO4, 3.2 mM KCl, 1.8 mM KH2PO4, and 27.5 mM NaCl, pH 7.4, at 37°C) [Wickham 2011]; 0.0108 mM for leukotriene C4 (isoform GGT1, in 100 mM Na2HPO4, 3.2 mM KCl, 1.8 mM KH2PO4, and 27.5 mM NaCl, pH 7.4, at 37°C) [Wickham 2011]; 0.0131 mM for S-(4-nitro-benzyl)glutathione (isoform GGT1, in 100 mM Na2HPO4, 3.2 mM KCl, 1.8 mM KH2PO4, and 27.5 mM NaCl, pH 7.4, at 37°C) [Wickham 2011]; 0.0148 mM for S-(4-nitro-benzyl)glutathione (isoform GGT5, in 100 mM Na2HPO4, 3.2 mM KCl, 1.8 mM KH2PO4, and 27.5 mM NaCl, pH 7.4, at 37°C) [Wickham 2011]; 0.0182 mM for S-Methylglutathione (isoform GGT5, in 100 mM Na2HPO4, 3.2 mM KCl, 1.8 mM KH2PO4, and 27.5 mM NaCl, pH 7.4, at 37°C) [Wickham 2011]; 0.0334 mM for 5-L-glutamyl-L-leucine (isoform GGT1, in 100 mM Na2HPO4, 3.2 mM KCl, 1.8 mM KH2PO4, and 27.5 mM NaCl, pH 7.4, at 37°C) [Wickham 2011]
KM in Homo sapiens: 0.0346 mM for glutathione sulfonic acid (isoform GGT1, in 100 mM Na2HPO4, 3.2 mM KCl, 1.8 mM KH2PO4, and 27.5 mM NaCl, pH 7.4, at 37°C) [Wickham 2011]; 0.0426 mM for GSSG (isoform GGT5, in 100 mM Na2HPO4, 3.2 mM KCl, 1.8 mM KH2PO4, and 27.5 mM NaCl, pH 7.4, at 37°C) [Wickham 2011]; 0.0751 mM for glutathionesulfonic acid (isoform GGT5, in 100 mM Na2HPO4, 3.2 mM KCl, 1.8 mM KH2PO4, and 27.5 mM NaCl, pH 7.4, at 37°C) [Wickham 2011]; 1.1 mM for 5-L-glutamyl-4-nitroanilide (mutant enzyme N266Q, at 37°C, pH 7.4) [West 2011]; 1.2 mM for 5-L-glutamyl-4-nitroanilide (mutant enzyme N95Q, at 37°C, pH 7.4) [West 2011]; 1.3 mM for 5-L-glutamyl-4-nitroanilide (mutant enzyme N120Q, at 37°C, pH 7.4) [West 2011]; 1.3 mM for 5-L-glutamyl-4-nitroanilide (mutant enzyme N230Q, at 37°C, pH 7.4) [West 2011]; 1.3 mM for 5-L-glutamyl-4-nitroanilide (mutant enzyme N297Q, at 37°C, pH 7.4) [West 2011]; 1.3 mM for 5-L-glutamyl-4-nitroanilide (mutant enzyme N344Q, at 37°C, pH 7.4) [West 2011]; 1.3 mM for 5-L-glutamyl-4-nitroanilide (mutant enzyme N511Q, at 37°C, pH 7.4) [West 2011]; 1.3 mM for 5-L-glutamyl-4-nitroanilide (wild type enzyme, at 37°C, pH 7.4) [West 2011]
kcat in Homo sapiens: 1150 s-1 for 4-nitroanilide [Tate 1977]
Specific activity in Homo sapiens: assay method [Wahlefeld 1983, Shaw 1983b]; 16 µmol/min/mg (purified enzyme) [Takahashi 1981]; 200.4 µmol/min/mg (purified enzyme) [Miller 1976]; 800 µmol/min/mg (purified enzyme) [Tate 1977]; 120 µmol/min/mg (hepatoma) [Yamashita 1989]; 250 µmol/min/mg (purified enzyme from liver) [Yamashita 1989]; 75.7 µmol/min/mg (purified enzyme) [Abe 1991]; 423 µmol/min/mg (purified enzyme) [Huseby 1977]; 81 µmol/min/mg (purified enzyme) [Indirani 1977]; 25.6 µmol/min/mg (purified enzyme, normal and cirrhotic liver) [Ohta 1993]; 102.8 µmol/min/mg (purified enzyme of cellular hepatic carcinoma) [Ohta 1993]; 440 µmol/min/mg (purified recombinant wild-type enzyme) [Ikeda 1995, Ikeda 1996]; 450 µmol/min/mg (purified recombinant mutant enzyme) [Ikeda 1995]; 12 µmol/min/mg (purified recombinant mutant H383A/H505A) [Ikeda 1996]; 47 µmol/min/mg (purified recombinant mutant H505A) [Ikeda 1996]; 150 µmol/min/mg (purified recombinant mutant H383A) [Ikeda 1996]; poor comparability of routine gamma-glutamyltransferase activity measurement. gamma-Glutamyltransferase assays are standardized by intermethod calibration. Effect on determining common reference limits [Steinmetz 2007]
Function in Homo sapiens: physiological function (cells overexpressing gamma-GT exhibit a low susceptibility to arsenic trioxide-induced apoptosis, associated with low reactive oxygen species induction and increased catalase activity) [Giommarelli 2009]; malfunction (human GGT protein without the N-terminal anchor domain is expressed as a soluble enzyme and it exhibits virtually identical enzymatic character to that of wild-type human GGT with the anchor domain) [Kamiyama 2016]; physiological function (gamma-glutamyl transpeptidase (GGT) catalyzes the hydrolysis (EC 3.4.19.13) and transpeptidation of glutathione and its S-conjugates is involved in a number of physiological and pathological processes through glutathione metabolism) [Kamiyama 2016]; active site structures of human GGT, overview [Watanabe 2017]; catalytic mechanism of human GGT, catalytic Thr381 within the active site, acts as a nucleophile and attacks the delta-carbon of the glutamate moiety, leading to the formation of a tetrahedral intermediate (gamma-glutamyl enzyme complex), stabilized by two conserved glycines (Gly473 and Gly474 in hGGT), overview [Milito 2019]; physiological function gamma-glutamyl transpeptidase (GGT) is a cell surface enzyme involved in glutathione metabolism and maintenance of redox homeostasis. High expression of GGT on tumor cells is associated with an increase of cell proliferation and resistance against chemotherapy. GGT catalyzes the cleavage of gamma-glutamyl compounds and the transfer of the gamma-glutamyl group to an acceptor substrate by a ping-pong mechanism. GSH, the most common physiological substrate of GGT, acts as the gamma-glutamyl donor in the initial reaction of hydrolysis (EC 3.4.19.13) [Milito 2019]
Expression in Homo sapiens: up-regulated (tumor necrosis factor TNFalpha induces GGT promoter transactivation, mRNA and protein synthesis, as well as enzymatic activity. Remicade, a clinically used anti-TNFalpha antibody, small interfering RNA against p50 and p65 nuclear factor NF-kB isoforms, curcumin, a well characterized natural NF-kB inhibitor, as well as a dominant negative inhibitor IkBa, prevent GGT activation at various levels. Over-expression of receptor of TNFalpha-1, TNFR-associated factor-2 TRAF2, TNFR-1 associated death domain TRADD, dominant negative IkBa or NF-kB p65 further confirm GGT promoter activation via NF-kB.Mutation of the NF-kB site located at 110 additionally inhibits TNFalpha-induced promoter induction) [Reuter 2009]
Localisation in Homo sapiens: membrane [Sugimoto 1984, Vesely 1984, Takahashi 1981, Sener 2005, West 2011]; extracellular [Shaw 1983a, Wahlefeld 1983, Shaw 1983b, Abe 1991, Ohta 1993, Kamiyama 2016]; membrane (extrinsic to plasma membrane) [Shaw 1983a]; extracellular (mutant lacking the membrane anchor domain, secretion into the medium of recombinant Sf21 cell culture) [Ikeda 1995]; membrane (wild-type, membrane-bound) [Ikeda 1995]; microsome (recombinant wild-type in Sf21 cells) [Ikeda 1995]; plasma membrane [Corti 2005]; plasma membrane (cellular GGT is an ectoenzyme present on the outer aspect of plasma membrane, with active site externally oriented. The expression of the cellular GGT is often increased in tumor cells and during tumor progression. Release of the cellular enzyme in different molecular forms, depending on extracellular conditions) [Pompella 2007]; soluble (serum GGT is a solubkle enzyme, it forms complexes with distinct lipoprotein fractions) [Pompella 2007]; vacuole (GGT1 is an extracellular enzyme that is anchored to the plasma membrane of cells) [Heisterkamp 2008]; extracellular (transfection of Me665/2/21 human melanoma cell, DU145 human prostatic carcinoma cell, and BEAS-2B human bronchial epithelial cell results in release of soluble enzyme whose activity increases in parallel with the cell growth. Released GGT presents a molecular weight of 2000 kDa, identical to the beta-GGT fraction of human plasma and corresponding to that of VLDL, but with higher density) [Franzini 2009]; cell surface [Balakrishna 2014a, Hanigan 2015, Milito 2019]; exosome [Fornaciari 2014]; soluble [Fornaciari 2014]

References:
[Yoshida 1990] Yoshida, K.I.; Arai, K.; Kobayashi, N.; Saitoh, H. Purification and properties of gamma-glutamyl transpeptidase from human testis (1990), Andrologia, 22, 239-246.
[Arai 1990] Arai, K.; Yoshida, K.; Komoda, T.; Sakagishi, Y. Comparative studies on the properties of purified gamma-glutamyl transferase from human reproductive system and the kidney (1990), Clin. Biochem., 23, 105-112.
[Sugimoto 1984] Sugimoto, M.; Yamaguchi, N.; Keiichi, K. Characterization of gamma-GTP in a human pancreatic cancer cell line (1984), Gastroenterol. Jpn., 19, 227-231.
[Vesely 1984] Vesely, J.; Cernoch, M. Solubilization and some properties of gamma-glutamyltransferase from human brain microvessels (1984), Neurochem. Res., 9, 927-934.
[Rambabu 1982] Rambabu, K.; Pattabiraman, T.N. Studies on the properties of the variants of gamma-glutamyl transpeptidase in human urine (1982), J. Biosci., 4, 287-294.
[Shaw 1983a] Shaw, L.M. gamma-Glutamyltransferase. (gamma-Glutamyl)-peptide:amino acid gamma-glutamyltransferase, EC 2.3.2.2. 1. General (1983), Methods Enzym. Anal. , 3rd Ed. (Bergmeyer, H. U. , ed. ), 3, 349-352.
[Wahlefeld 1983] Wahlefeld, A.W.; Bergmeyer, H.U. gamma-Glutamyltransferase. (gamma-Glutamyl)-peptide:amino acid gamma-glutamyltransferase, EC 2.3.2.2. 2. Routine method (1983), Methods Enzym. Anal. , 3rd Ed. (Bergmeyer, H. U. , ed. ), 3, 352-356.
[Shaw 1983b] Shaw, L.M.; Stromme, J.H. gamma-Glutamyltransferase. (gamma-Glutamyl)-peptide:amino acid gamma-glutamyltransferase, EC 2.3.2.2. 3. IFCC reference method (provisional) (1983), Methods Enzym. Anal. , 3rd Ed. (Bergmeyer, H. U. , ed. ), 3, 357-364.
[Takahashi 1981] Takahashi, S.; Zukin, R.S.; Steinman, H.M. gamma-Glutamyl transpeptidase from WI-38 fibroblasts: purification and active site modification studies (1981), Arch. Biochem. Biophys., 207, 87-95.
[Miller 1976] Miller, S.P.; Awasthi, Y.C.; Srivastava, S.K. Studies of human kidney gamma-glutamyl transpeptidase. Purification and structural, kinetic and immunological properties (1976), J. Biol. Chem., 251, 2271-2278.
[Tate 1977] Tate, S.S.; Ross, M.E. Human kidney gamma-glutamyl transpeptidase. Catalytic properties, subunit structure, and localization of the gamma-glutamyl binding site on the light subunit (1977), J. Biol. Chem., 252, 6042-6045.
[Yamashita 1989] Yamashita, K.; Totani, K.; Iwaki, Y.; Takamisawa, I.; Tateishi, N.; Higashi, T.; Sakamoto, Y.; Kobata, A. Comparative study of the sugar chains of gamma-glutamyltranspeptidases purified from human hepatocellular carcinoma and from human liver (1989), J. Biochem., 105, 728-735.
[Abe 1991] Abe, S.; Kochi, H.; Hiraiwa, K. Purification and immunological characterization of a new form of gamma-glutamyltransferase of human semen (1991), Biochim. Biophys. Acta, 1077, 259-264.
[Huseby 1977] Huseby, N. Purification and some properties of gamma-glutamyltransferase from human liver (1977), Biochim. Biophys. Acta, 483, 46-56.
[Indirani 1977] Indirani, N.; Hill, P.G. Partial purification and some properties of gamma-glutamyl transpeptidase from human bile (1977), Biochim. Biophys. Acta, 483, 57-62.
[Minato 1979] Minato, S. Isolation of anthglutin, an inhibitor of gamma-glutamyl transpeptidase from Penicillum oxalicum (1979), Arch. Biochem. Biophys., 192, 235-240.
[Ohta 1993] Ohta, H.; Sawabu, N.; Kawakami, H.; Watanabe, H.; Ozaki, K.; Toya, D.; Hattori, N. Characterization of g-glutamyltranspeptidase from human hepatocellular carcinoma, compared with enzymes from normal liver and cirrhotic liver (1993), Clin. Chim. Acta, 214, 83-92.
[Ikeda 1995] Ikeda, Y.; Fujii, J.; Taniguchi, N.; Meister, A. Expression of an active glycosylated human gamma-glutamyl transpeptidase mutant that lacks a membrane anchor domain (1995), Proc. Natl. Acad. Sci. USA, 92, 126-130.
[Ikeda 1996] Ikeda, Y.; Fujii, J.; Taniguchi, N. Effects of substitutions of the conserved histidine residues in human gamma-glutamyl transpeptidase (1996), J. Biochem., 119, 1166-1170.
[Sener 2005] Sener, A.; Yardimci, T. Activity determination, kinetic analyses and isoenzyme identification of gamma glutamyltransferase in human neutrophils (2005), J. Biochem. Mol. Biol., 38, 343-349.
[Corti 2005] Corti, A.; Paolicchi, A.; Franzini, M.; Dominici, S.; Casini, A.F.; Pompella, A. The S-thiolating activity of membrane gamma-glutamyltransferase: formation of cysteinyl-glycine mixed disulfides with cellular proteins and in the cell microenvironment (2005), Antioxid. Redox Signal., 7, 911-918.
[Iciek 2007] Iciek, M.; Chwatko, G.; Rokita, H.; Bald, E.; Wlodek, L. The effects of modulation of gamma-glutamyl transpeptidase activity in HepG2 cells on thiol homeostasis and caspase-3-activity (2007), Biochim. Biophys. Acta, 1773, 201-208.
[Keillor 2005] Keillor, J.W.; Castonguay, R.; Lherbet, C. gamma-Glutamyl transpeptidase substrate specificity and catalytic mechanism (2005), Methods Enzymol., 401, 449-467.
[Han 2007] Han, L.; Hiratake, J.; Kamiyama, A.; Sakata, K. Design, synthesis, and evaluation of gamma-phosphono diester analogues of glutamate as highly potent inhibitors and active site probes of gamma-glutamyl transpeptidase (2007), Biochemistry, 46, 1432-1447.
[Steinmetz 2007] Steinmetz, J.; Schiele, F.; Gueguen, R.; Ferard, G.; Henny, J.; Henny, J. Standardization of gamma-glutamyltransferase assays by intermethod calibration. Effect on determining common reference limits (2007), Clin. Chem. Lab. Med., 45, 1373-1380.
[Pompella 2007] Pompella, A.; Corti, A.; Paolicchi, A.; Giommarelli, C.; Zunino, F. gamma-Glutamyltransferase, redox regulation and cancer drug resistance (2007), Curr. Opin. Pharmacol., 7, 360-366.
[Giommarelli 2008] Giommarelli, C.; Corti, A.; Supino, R.; Favini, E.; Paolicchi, A.; Pompella, A.; Zunino, F. Cellular response to oxidative stress and ascorbic acid in melanoma cells overexpressing gamma-glutamyltransferase (2008), Eur. J. Cancer, 44, 750-759.
[Kwiecien 2007] Kwiecien, I.; Rokita, H.; Lorenc-Koci, E.; Sokolowska, M.; Wlodek, L. The effect of modulation of gamma-glutamyl transpeptidase and nitric oxide synthase activity on GSH homeostasis in HepG2 cells (2007), Fundam. Clin. Pharmacol., 21, 95-103.
[Heisterkamp 2008] Heisterkamp, N.; Groffen, J.; Warburton, D.; Sneddon, T.P. The human gamma-glutamyltransferase gene family (2008), Hum. Genet., 123, 321-332.
[Reuter 2009] Reuter, S.; Schnekenburger, M.; Cristofanon, S.; Buck, I.; Teiten, M.H.; Daubeuf, S.; Eifes, S.; Dicato, M.; Aggarwal, B.B.; Visvikis, A.; Diederich, M. Tumor necrosis factor alpha induces gamma-glutamyltransferase expression via nuclear factor-kappaB in cooperation with Sp1 (2009), Biochem. Pharmacol., 77, 397-411.
[Franzini 2009] Franzini, M.; Corti, A.; Fornaciari, I.; Balderi, M.; Torracca, F.; Lorenzini, E.; Baggiani, A.; Pompella, A.; Emdin, M.; Paolicchi, A. Cultured human cells release soluble gamma-glutamyltransferase complexes corresponding to the plasma b-GGT (2009), Biomarkers, 14, 486-492.
[Giommarelli 2009] Giommarelli, C.; Corti, A.; Supino, R.; Favini, E.; Paolicchi, A.; Pompella, A.; Zunino, F. Gamma-glutamyltransferase-dependent resistance to arsenic trioxide in melanoma cells and cellular sensitization by ascorbic acid (2009), Free Radic. Biol. Med., 46, 1516-1526.
[King 2009] King, J.B.; West, M.B.; Cook, P.F.; Hanigan, M.H. A novel, species-specific class of uncompetitive inhibitors of gamma-glutamyl transpeptidase (2009), J. Biol. Chem., 284, 9059-9065.
[Wickham 2011] Wickham, S.; West, M.; Cook, P.; Hanigan, M. Gamma-glutamyl compounds: Substrate specificity of gamma-glutamyl transpeptidase enzymes (2011), Anal. Biochem., 414, 208-214.
[West 2011] West, M.B.; Wickham, S.; Quinalty, L.M.; Pavlovicz, R.E.; Li, C.; Hanigan, M.H. Autocatalytic cleavage of human gamma-glutamyl transpeptidase is highly dependent on N-glycosylation at asparagine 95 (2011), J. Biol. Chem., 286, 28876-28888.
[Balakrishna 2014a] Balakrishna, S.; Prabhune, A. Gamma-glutamyl transferases: A structural, mechanistic and physiological perspective (2014), Front. Biol., 9, 51-65.
[Hanigan 2015] Hanigan, M.H.; Gillies, E.M.; Wickham, S.; Wakeham, N.; Wirsig-Wiechmann, C.R. Immunolabeling of gamma-glutamyl transferase 5 in normal human tissues reveals that expression and localization differ from gamma-glutamyl transferase 1 (2015), Histochem. Cell Biol., 143, 505-515.
[Fornaciari 2014] Fornaciari, I.; Fierabracci, V.; Corti, A.; Aziz Elawadi, H.; Lorenzini, E.; Emdin, M.; Paolicchi, A.; Franzini, M. Gamma-glutamyltransferase fractions in human plasma and bile: characteristic and biogenesis (2014), PLoS ONE, 9, e88532.
[Wisnewski 2016] Wisnewski, A.V.; Liu, J.; Nassar, A.F. In vitro cleavage of diisocyanate-glutathione conjugates by human gamma-glutamyl transpeptidase-1 (2016), Xenobiotica, 46, 726-732.
[Kamiyama 2016] Kamiyama, A.; Nakajima, M.; Han, L.; Wada, K.; Mizutani, M.; Tabuchi, Y.; Kojima-Yuasa, A.; Matsui-Yuasa, I.; Suzuki, H.; Fukuyama, K.; Watanabe, B.; Hiratake, J. Phosphonate-based irreversible inhibitors of human gamma-glutamyl transpeptidase (GGT). GGsTop is a non-toxic and highly selective inhibitor with critical electrostatic interaction with an active-site residue Lys562 for enhanced inhibitory activity (2016), Bioorg. Med. Chem., 24, 5340-5352 .
[Watanabe 2017] Watanabe, B.; Tabuchi, Y.; Wada, K.; Hiratake, J. Synthesis and evaluation of the inhibitory activity of the four stereoisomers of the potent and selective human gamma-glutamyl transpeptidase inhibitor GGsTop (2017), Bioorg. Med. Chem. Lett., 27, 4920-4924 .
[Milito 2019] Milito, A.; Brancaccio, M.; Lisurek, M.; Masullo, M.; Palumbo, A.; Castellano, I. Probing the interactions of sulfur-containing histidine compounds with human gamma-glutamyl transpeptidase (2019), Mar. Drugs, 17, 650 .